Pyruvate kinase II (pykA, b1854, UniProt P21599); also called PK-2

Organism: Escherichia coli K-12 MG1655
EC: 2.7.1.40
General function: Involved in magnesium ion binding
Specific function: ATP + pyruvate = ADP + phosphoenolpyruvate

Pathways
fructose metabolism (PW000913); glycerol metabolism (PW000914); glycerol metabolism II (PW000915); glycerol metabolism III (sn-glycero-3-phosphoethanolamine) (PW000916); glycerol metabolism IV (glycerophosphoglycerol) (PW000917); glycerol metabolism V (glycerophosphoserine) (PW000918); glycolysis and pyruvate dehydrogenase (PW000785); superpathway of D-glucarate and D-galactarate degradation (PW000795)

Reactions
Nucleoside triphosphate + Pyruvic acid <=> NDP + Phosphoenolpyruvic acid
Phosphoenolpyruvic acid + Adenosine diphosphate + Hydrogen ion + ADP => Adenosine triphosphate + Pyruvic acid

Metabolites
Adenosine triphosphate; ADP; dADP; dATP; dGDP; dGTP; Guanosine diphosphate; Guanosine triphosphate; Hydrogen ion; Phosphoenolpyruvic acid; Pyruvic acid

Gene Ontology
Function: alkali metal ion binding; binding; catalytic activity; cation binding; ion binding; kinase activity; magnesium ion binding; metal ion binding; potassium ion binding; pyruvate kinase activity; transferase activity; transferase activity, transferring phosphorus-containing groups
Process: alcohol metabolic process; glucose catabolic process; glucose metabolic process; glycolysis; hexose metabolic process; metabolic process; monosaccharide metabolic process; small molecule metabolic process

References
PMID 9278503, PMID 16738553, PMID 9097040, PMID 1732206, PMID 8439398, PMID 1859631, PMID 18723842